Automatic matches of the figure's words to Homo sapiens gene names (unchecked): NLRP3, GSDMD, IL1B

Caption: The noncanonical inflammasome pathway. The LPS of gram-negative bacteria activates caspase-11 (mouse) and caspase-4/5 (human), and the active caspase-11/4/5 cleave GSDMD to produce GSDMD-NT to form pores in the cell membrane; NLRP3 is activated by k+ efflux, which activates a series of pyroptosis-related proteins such as ASC and caspase-1, then caspase-1 induce GSDMD-mediated pyroptosis; IL-1β and IL- 18 are released from the GSDMD pores.
Paper: Pyroptosis, a New Breakthrough in Cancer Treatment. Dengqiang Wu, et al. Front Oncol. 2021;11:698811. PMC8350724, F2
Pathway figure: Pyroptosis, a New Breakthrough in Cancer Treatment
